# verapamil
Type: chemical
Organism: Homo sapiens
Identifier: CHEBI:9948

Targets:
- verapamil (chemical) down-regulates the activity of SCN2A by chemical inhibition. PMID 1658608